TRIM32
Type: protein
Organism: Homo sapiens
Identifier: Q13049
Protein name: E3 ubiquitin-protein ligase TRIM32

Targets:
TRIM32 destabilizes DBNDD1 by ubiquitination. PMID 19349376
TRIM32 down-regulates the quantity of DTNBP1 by ubiquitination. PMID 19349376
TRIM32 destabilizes MYC by ubiquitination. PMID 19269368
TRIM32 destabilizes PBRM1 by ubiquitination. PMID 26057645
TRIM32 destabilizes POU5F1 by ubiquitination. PMID 26307407